Curated chemical-gene interactions, Comparative Toxicogenomics Database
Organism: Mesocricetus auratus

Effects on cell and tissue processes:
- the compound results in increased apoptotic process, in Kidney, Cell Line (PMID 11726273)

Compound: Paclitaxel (MeSH D017239)
